17alpha-Hydroxysteroid
KEGG compound C03336

Reactions
Steroid + [Reduced NADPH---hemoprotein reductase] + Oxygen <=> 17alpha-Hydroxysteroid + [Oxidized NADPH---hemoprotein reductase] + H2O (R02131, EC 1.14.14.19)

Comment
Generic compound in reaction hierarchy

Cross-references
PubChem: 6180
ChEBI: 35342
